MNXR167967: reaction in the MetaNetX namespace

Reaction: a N-[omega-(9Z,12Z)-octadecadienoyloxy]-acylsphin-4E-enine (MNXM158425) + O2 (MNXM735438) = a N-[omega-(9R)-hydroperoxy-(10E,12Z)-octadecadienoyloxy]-acylsphin-4E-enine (MNXM158427)
Not balanced or not checked.
Compounds:
- a N-[omega-(9Z,12Z)-octadecadienoyloxy]-acylsphin-4E-enine (MNXM158425; chebi:77888), C37H67NO5*, charge 0, SMILES CCCCC/C=C\C/C=C\CCCCCCCC(=O)O[*]C(=O)N[C@@H](CO)[C@H](O)/C=C/CCCCCCCCCCCCC
- O2 (MNXM735438; chebi:15379), O2, charge 0, SMILES O=O
- a N-[omega-(9R)-hydroperoxy-(10E,12Z)-octadecadienoyloxy]-acylsphin-4E-enine (MNXM158427; chebi:77889), C37H67NO7*, charge 0, SMILES CCCCC/C=C\C=C\[C@@H](CCCCCCCC(=O)O[*]C(=O)N[C@@H](CO)[C@H](O)/C=C/CCCCCCCCCCCCC)OO

The same reaction in each source database:
- Rhea 41239: a N-[omega-(9Z,12Z)-octadecadienoyloxy]-acylsphin-4E-enine + O2 = a N-[omega-(9R)-hydroperoxy-(10E,12Z)-octadecadienoyloxy]-acylsphin-4E-enine
